nitarsone (III) + AH2 + O2 = 4-nitrocyclohexa-2,5-dien-1-one + arsenite + A + H(+)
Rhea reaction RHEA:82439

Left side:
- nitarsone (III): CHEBI:232329; formula C6H6AsNO4, charge 0; SMILES O=[N+]([O-])c1ccc([As](O)O)cc1
- AH2 [hydrogen donor]: CHEBI:17499; formula H2R, charge 0; SMILES [H]*[H]
- O2 [dioxygen]: CHEBI:15379; formula O2, charge 0; SMILES O=O
Right side:
- 4-nitrocyclohexa-2,5-dien-1-one: CHEBI:232330; formula C6H5NO3, charge 0; SMILES O=C1C=CC([N+](=O)[O-])C=C1
- arsenite [arsenite(1−)]: CHEBI:29242; formula AsH2O3, charge -1; SMILES [O-][As](O)O
- A [hydrogen acceptor]: CHEBI:13193; formula R, charge 0; SMILES *
- H(+) [hydron]: CHEBI:15378; formula H, charge 1; SMILES [H+]
Reaction SMILES (left to right): O=[N+]([O-])C1=CC=C([As](O)O)C=C1.[H]*[H].O=O>>O=C1C=CC([N+](=O)[O-])C=C1.[O-][As](O)O.*.[H+]
Status: approved, chemically balanced.
Cross-references: MetaCyc RXN-22370

Enzymes curated in Swiss-Prot (3 proteins, 3 organisms):
- Bacillus sp. (strain MD1): arsI, Trivalent organoarsenical cleaving enzyme (A0A059WI14; physiological direction left-to-right; experimental; PMID:24821808)
- Bacillus subtilis (strain 168): yqcK, Probable trivalent organoarsenical cleaving enzyme (P45945; physiological direction left-to-right; by similarity)
- Thermomonospora curvata (strain ATCC 19995 / DSM 43183 / JCM 3096 / KCTC 9072 / NBRC 15933 / NCIMB 10081 / Henssen B9): arsI, Trivalent organoarsenical cleaving enzyme (D1A230; physiological direction left-to-right; by similarity)

Literature: PMID:24821808
